Category: WD repeat RBAP46/RBAP48/MSI1
Organism: Homo sapiens
Source: UniProt family, family

Members (2):
1. RBBP4, RBBP7